KARS1 (lysyl-tRNA synthetase)
Signalling relations curated in SPIKE. Organism: Homo sapiens.

- Upstream: MYC activates (+) KARS1 by transcription regulation. MYC putative target genes [Zeller 2006, PMID 17093053]
- Upstream: ATM regulates (effect not stated) KARS1 by phosphorylation. Shelly
- Downstream: KARS1 regulates (effect not stated) SOD1. Extracted automatically from Kegg XML filespath:hsa05030
- Interacts with: SLC25A6 (IP) [PMID 16169070]; PAFAH1B1 (IP) [PMID 16169070]; TRAF2 [PMID 14743216]; FRS3 (IP) [PMID 16169070]; IKBKE (Y2H) [PMID 17145710, 17353931]; EEF1G (IP) [PMID 16169070]; TANK (Y2H) [PMID 14743216, 17145710]; AIMP2 (Y2H) [PMID 16189514]